Reaction: H2O + NADP+ + Glutaral <-> H+ + NADPH + 5-Oxopentanoate (SABIO-RK)
MetaNetX Reaction: MNXR132046

Acinetobacter baylyi: 2,5-dioxovalerate dehydrogenase (EC 1.2.1.26), ACIAD0131 (Q6FFQ0). Source: New insights into the alternative D-glucarate degradation pathway (PMID 18364348).
  - NADP+ + H2O + Glutaral => 5-Oxopentanoate + NADPH + H+; rate law Michaelis-Menten; recombinant; pH 7.5, 22 °C; kcat 4.13 ± 0.08 s^-1, concentration(NADP+) 0.0001 M, Km(Glutaral) 0.00031 ± 3e-05 M, kcat/Km(Glutaral) 1.3e+04 M^-1 s^-1
Aromatoleum aromaticum: phenylacetaldehyde dehydrogenase (EC 1.2.1.39), ebA4954 (Q5P171). Source: Simultaneous involvement of a tungsten-containing aldehyde:ferredoxin oxidoreductase and a phenylacetaldehyde dehydrogenase in anaerobic phenylalanine metabolism (PMID 24214948).
  - NADP+ + Glutaral + H2O => NADPH + 5-Oxopentanoate + H+; rate law Hill Cooperativity; recombinant; 28 °C; kcat/S_half(Glutaral) 1600 M^-1 s^-1, concentration(NADP+) 0.001 M, S_half(Glutaral) 0.0032 M, kcat 5 s^-1
Arthrobacter nicotinovorans: aldehyde dehydrogenase (NADP+) (EC 1.2.1.4), aldh (Q8GAK7). Source: Evidence of a plasmid-encoded oxidative xylose-catabolic pathway in Arthrobacter nicotinovorans pAO1 (PMID 23063486).
  - Glutaral + H2O + NADP+ => NADPH + 5-Oxopentanoate + H+; rate law Ordered Bi Bi; recombinant; pH 8.4, 28 °C; concentration(NADP+) 0.0001 M, Km(Glutaral) 0.00011 ± 3e-05 M, concentration(Glutaral) 2e-07 to 0.02 M, kcat 3.92 ± 0.06 s^-1, concentration(unknown compound) 0.005 mg/ml, kcat/Km(Glutaral) 3.5e+04 M^-1 s^-1
Halobacterium volcanii: 2,5-dioxovalerate dehydrogenase (EC 1.2.1.26).
  - H2O + NADP+ + Glutaral => H+ + NADPH + 5-Oxopentanoate; pH 7, 42 °C; concentration(Glutaral) 0.005 M, concentration(NADP+) 0 to 0.001 M, specific enz. activity 0.000119 ± 1.2e-05 katal g^-1, Km(NADP+) 3e-05 ± 2e-06 M
Halobacterium volcanii: 2,5-dioxovalerate dehydrogenase (EC 1.2.1.26), xacF (D4GP41). Source: D-xylose degradation pathway in the halophilic archaeon Haloferax volcanii (PMID 19584053).
  - NADP+ + H2O + Glutaral => NADPH + H+ + 5-Oxopentanoate; pH 7, 42 °C; Km(Glutaral) 0.00116 ± 0.00021 M, concentration(NADP+) 0.001 M, specific enz. activity 0.000119 ± 1.2e-05 katal g^-1, concentration(Glutaral) 0 to 0.005 M